Schematic of signaling pathways involving the DNA damage response (DDR) pathway in apical and basal cells in the developing neuroepithelium
To go or not to go?. Michael Andäng, et al. Cell Cycle. 2015 Apr 15;14(8):1136-1137. PMC4614341, F1

Schematic of signaling pathways involving the DNA damage response (DDR) pathway in apical and basal cells in the developing neuroepithelium. Only apical cells undergo interkinetic nuclear migration (INM) and are cell cycle arrested by an activated DDR pathway.

Possible Homo sapiens genes, matched automatically to the figure's text: ATR, ATM, MDM2
